MNXR184937: alkylglycerone kinase

Reaction: ATP (MNXM3) + O-alkylglycerone (MNXM736812) = ADP (MNXM40333) + a 1-alkyl-glycerone 3-phosphate (MNXM741069)
Not balanced or not checked.
Compounds:
- ATP (MNXM3; chebi:30616), C10H12N5O13P3, charge -4, SMILES NC1=NC=NC2=C1N=CN2[C@@H]1O[C@H](COP(=O)([O-])OP(=O)([O-])OP(=O)([O-])[O-])[C@@H](O)[C@H]1O
- O-alkylglycerone (MNXM736812; chebi:17567), C3H5O3*, charge 0, SMILES [*]OCC(=O)CO
- ADP (MNXM40333; chebi:456216), C10H12N5O10P2, charge -3, SMILES NC1=NC=NC2=C1N=CN2[C@@H]1O[C@H](COP(=O)([O-])OP(=O)([O-])[O-])[C@@H](O)[C@H]1O
- a 1-alkyl-glycerone 3-phosphate (MNXM741069; metacycM:1-ALKYL-GLYCERONE-3-PHOSPHATE), C4H6O6P*, charge -2, SMILES [*]COCC(=O)COP(=O)([O-])[O-]
EC numbers: 2.7.1.84 (alkylglycerone kinase)

The same reaction in each source database:
- ModelSEED rxn43051: ATP + O-Alkylglycerone = ADP + H+ + 1-alkyl-glycerone 3-phosphate
